Reaction: 1-Phosphatidyl-1D-myo-inositol 4-phosphate (homo sapiens, C18:1, C18:1) (MNXM146436) + H2O (WATER) = Phosphatidylinositol (homo sapiens, C18:1, C18:1) (MNXM147262) + phosphate (MNXM9)
Not balanced or not checked.
Compounds:
- 1-Phosphatidyl-1D-myo-inositol 4-phosphate (homo sapiens, C18:1, C18:1) (MNXM146436; biggM:pail4p_hs_18_1_18_1)
- H2O (WATER; mnx:WATER), H2O, charge 0, SMILES [H]O[H]
- Phosphatidylinositol (homo sapiens, C18:1, C18:1) (MNXM147262; biggM:pail_hs_18_1_18_1)
- phosphate (MNXM9; chebi:43474), HO4P, charge -2, SMILES [H]OP(=O)([O-])[O-]

The same reaction in each source database:
- BiGG: Phosphate + Phosphatidylinositol (homo sapiens, C18:1, C18:1) = H2O H2O + 1-Phosphatidyl-1D-myo-inositol 4-phosphate (homo sapiens, C18:1, C18:1)

Names: Phosphatidylinositol-4-phosphate 4-phosphatase (C18:1,C18:1)

Source identifiers: BiGG PI4PP_18_1_18_1
MetaNetX MNXR102812
